One subsystem of iCstr1197FB23 (BioModels MODEL2304270003), a genome-scale metabolic model of Corynebacterium striatum: 7 reactions and 9 genes.

1. Alanine racemase, EC 5.1.1.1
   L-Alanine <=> D-Alanine  (default)
   Genes: I6J27_07390 or I6J27_00015

2. D-alanine-D-alanine ligase (reversible), EC 6.3.2.4
   2 D-Alanine + ATP <=> ADP + D-Alanyl-D-alanine + H+ + Phosphate  (default)
   Genes: I6J27_07375 or I6J27_10060

3. D-alanine transaminase, EC 2.6.1.21
   2-Oxoglutarate + D-Alanine <=> D-Glutamate + Pyruvate  (default)
   Genes: I6J27_00350

4. Glutamate racemase, EC 5.1.1.3
   D-Glutamate <=> L-Glutamate  (default)
   Genes: I6J27_05590

5. UDP-N-acetylmuramoyl-L-alanyl-D-glutamate synthetase, EC 6.3.2.9
   ATP + D-Glutamate + UDP-N-acetylmuramoyl-L-alanine => ADP + H+ + Phosphate + UDP-N-acetylmuramoyl-L-alanyl-D-glutamate  (default)
   Genes: I6J27_07355

6. Diaminopimelate epimerase, EC 5.1.1.7
   LL-2,6-Diaminoheptanedioate <=> Meso-2,6-Diaminoheptanedioate  (default)
   Genes: I6J27_08255

7. Diaminopimelate decarboxylase, EC 4.1.1.20
   Meso-2,6-Diaminoheptanedioate + H+ => CO2 + L-Lysine  (default)
   Genes: I6J27_10805

Genes: I6J27_07375, I6J27_10060, I6J27_07390, I6J27_00015, I6J27_00350, I6J27_10805, I6J27_08255, I6J27_05590, I6J27_07355

Subsystem: D-Amino acid metabolism